Segawa Syndrome (SMP0000490, PW000466)

Organism: Homo sapiens
Category: Metabolite Pathway / Disease

Summary:
Segawa syndrome is a condition in which the affected individual has a clumsy or unusual gait, and experiences involuntary muscle contractions and uncontrolled movements (dystonia). Some cases are mild, while others can be severe. The beginning signs of this condition are dystonia in the legs, and clubfeet. The cause of this condition is a mutation in the GCH1 gene. Tetrahydrobiopterin is an important compound in the production of neurotransmitters, specifically dopamine and serotonin, and the processing of quite a few amino acids, The mutation on GCH1 causes GTP cyclohydrase 1 production to be reduced or absent which causes the first three steps of tetrahydrobiopterin biosynthesis to be compromised. Dopamine is imperative in maintaining smooth muscle movements, which is why patients with Segawa syndrome experience movement problems and an unusual gait.

Proteins:
Dihydrofolate reductase (DHFR, P00374); GTP cyclohydrolase 1 feedback regulatory protein (GCHFR, P30047); Sepiapterin reductase (SPR, P35270); 6-pyruvoyl tetrahydrobiopterin synthase (PTS, Q03393); Carbonyl reductase [NADPH] 1 (CBR1, P16152); Dihydropteridine reductase (QDPR, P09417); Aldose reductase (AKR1B1, P15121); GTP cyclohydrolase 1 (GCH1, P30793)

Metabolites:
1-hydroxy-2-Oxopropyl tetrahydropterin; 2,5-Diamino-6-(5'-triphosphoryl-3',4'-trihydroxy-2'-oxopentyl)-amino-4-oxopyrimidine; 2,5-Diaminopyrimidine nucleoside triphosphate; 6-Lactoyltetrahydropterin; 7,8-Dihydroneopterin; Dihydrobiopterin; Dihydroneopterin triphosphate; Dyspropterin; Formamidopyrimidine nucleoside triphosphate; Formic acid; Guanosine triphosphate; NAD; NADH; NADP; NADPH; Neopterin; PPPi; Sepiapterin; Tetrahydrobiopterin; Water

Reactions:
1. Guanosine triphosphate + Water => Formic acid + Formamidopyrimidine nucleoside triphosphate; catalysed by GTP cyclohydrolase (GCH1, GCHFR); EC 3.5.4.16; in Cytosol
2. Formamidopyrimidine nucleoside triphosphate + Water => Formic acid + 2,5-Diaminopyrimidine nucleoside triphosphate; catalysed by GTP cyclohydrolase (GCH1, GCHFR); EC 3.5.4.16; in Cytosol
3. 2,5-Diaminopyrimidine nucleoside triphosphate => 2,5-Diamino-6-(5'-triphosphoryl-3',4'-trihydroxy-2'-oxopentyl)-amino-4-oxopyrimidine; catalysed by GTP cyclohydrolase (GCH1, GCHFR); EC 3.5.4.16; in Cytosol
4. 2,5-Diamino-6-(5'-triphosphoryl-3',4'-trihydroxy-2'-oxopentyl)-amino-4-oxopyrimidine => Dihydroneopterin triphosphate + Water; catalysed by GTP cyclohydrolase (GCH1, GCHFR); EC 3.5.4.16; in Cytosol
5. Transport: Dihydroneopterin triphosphate [Mitochondrial Matrix] => Dihydroneopterin triphosphate [Cytoplasm]
6. Dihydroneopterin triphosphate => Dyspropterin + PPPi; catalysed by 6-pyruvoyl tetrahydrobiopterin synthase (PTS); EC 4.2.3.12; in Cytosol
7. Transport: Dyspropterin [Cytoplasm] => Dyspropterin [Mitochondrial Matrix]
8. Dyspropterin + NADP => 6-Lactoyltetrahydropterin + NADPH; catalysed by Aldose reductase (AKR1B1); EC 1.1.1.21; in Cytosol
9. NAD + 6-Lactoyltetrahydropterin <=> 1-hydroxy-2-Oxopropyl tetrahydropterin + NADH; catalysed by Sepiapterin reductase (SPR); EC 1.1.1.153; in Cytosol
10. 6-Lactoyltetrahydropterin + NADP => Tetrahydrobiopterin + NADPH; catalysed by Sepiapterin reductase (SPR); EC 1.1.1.153; in Cytosol
11. NADP + Tetrahydrobiopterin + Water => 7,8-Dihydroneopterin + NADPH; catalysed by Dihydrofolate reductase (DHFR); EC 1.5.1.3; in Cytosol
12. 7,8-Dihydroneopterin => Neopterin; in Cytosol
13. 7,8-Dihydroneopterin + NADPH => NADP + Sepiapterin; catalysed by Carbonyl reductase [NADPH] 1 (CBR1); in Cytosol
14. 7,8-Dihydroneopterin + NADP => NADPH + Sepiapterin; catalysed by Sepiapterin reductase (SPR); EC 1.1.1.153; in Cytosol
15. NADP + Tetrahydrobiopterin => Dihydrobiopterin + NADPH; catalysed by Dihydropteridine reductase (QDPR); EC 1.5.1.34; in Cytosol
16. 6-Lactoyltetrahydropterin => Sepiapterin; in Cytosol
17. Dyspropterin + NADP => 6-Lactoyltetrahydropterin + NADPH; catalysed by Carbonyl reductase [NADPH] 1 (CBR1); in Cytosol
18. Dyspropterin + NADP => 1-hydroxy-2-Oxopropyl tetrahydropterin + NADPH; catalysed by Sepiapterin reductase (SPR); EC 1.1.1.153; in Cytosol
19. Dyspropterin + NADP => 6-Lactoyltetrahydropterin + NADPH; catalysed by Sepiapterin reductase (SPR); EC 1.1.1.153; in Cytosol

Linked pathways:
Purine Metabolism (SMP0000050) via Guanosine triphosphate

References:
PMID 945938, PMID 8163996, PMID 10585338, PMID 10727395, PMID 19234759, PMID 21550412, PMID 16338639, PMID 1520321, PMID 8068008, PMID 14702039, PMID 16572171